Epn3 (MGI:MGI:1919139)
GO-CAM causal activity model. Organism: Mus musculus.

Annotated activities:
- Epn3 has EH domain binding [direct assay: PMID 21115825]
Other statements:
- Epn3 (located in clathrin-coated pit (part of stomach; part of parietal cell)) [direct assay: PMID 21115825]